Organism: Homo sapiens
Source: OmniPath curated transcription factor targets

Targets, with the resources that list them (9):
- BLMH (bleomycin hydrolase): CollecTRI, DoRothEA, TRRUST; PMID 21190945
- CD34 (CD34 molecule): CollecTRI, DoRothEA, ExTRI, GOA, HOCOMOCO, NTNU.Curated, TRRUST; PMID 7579328, 8585946
- CDH2 (cadherin 2): CollecTRI, DoRothEA, ExTRI, GEREDB, NTNU.Curated, TRRUST; PMID 15541732
- MMP2 (matrix metallopeptidase 2): CollecTRI, DoRothEA, ExTRI, NTNU.Curated, TRRUST; PMID 22846578
- MYB (MYB proto-oncogene, transcription factor): CollecTRI, DoRothEA, DoRothEA-A, FANTOM4, PAZAR; PMID 10567569, 7565760
- PADI1 (peptidyl arginine deiminase 1): CollecTRI, DoRothEA, ExTRI, HTRI, HTRIdb, NTNU.Curated, TRRUST; PMID 17851584
- PIK3R3 (phosphoinositide-3-kinase regulatory subunit 3): CollecTRI, DoRothEA, ExTRI, NTNU.Curated, TRRUST; PMID 23509792
- PRKCA (protein kinase C alpha): CollecTRI, ExTRI, GEREDB, NTNU.Curated, SIGNOR; PMID 16297876, 17593797, 26010542
- TERT (telomerase reverse transcriptase): CollecTRI, DoRothEA, DoRothEA-A, ExTRI, GEREDB, HTRI, HTRIdb, NTNU.Curated, TRRUST; PMID 10871406, 20184882

Transcription factor: MZF1 (myeloid zinc finger 1)
